Type: protein
Organism: Homo sapiens

Targets:
[this protein] down-regulates the activity of ETS1 by binding. PMID 22516263
[this protein] down-regulates the activity of PPP2CA by binding. PMID 15897879
[this protein] down-regulates the activity of PPP2CB by binding. PMID 15897879
[this protein] down-regulates the activity of RB1 by binding. PMID 15897879

Regulator: TLX1
Identifier: P31314
Protein name: T-cell leukemia homeobox protein 1